A KEGG ortholog group

Pathways
- Integrated stress response (ISR) signaling pathway (map04156)
- Insulin resistance (map04931)

Functional classification
- KEGG Orthology (KO) > Brite Hierarchies > Protein families: metabolism > Protein kinases
- Protein kinases > Serine/threonine kinases: CAMK group > Trbl family

This ortholog is tribbles homolog 3.
KEGG ortholog K19518
Symbol: TRIB3

Genes in model organisms
- Homo sapiens (human): TRIB3
- Mus musculus (house mouse): Trib3
- Rattus norvegicus (rat): Trib3
- Danio rerio (zebrafish): trib3

References
- Ohoka N et al. TRB3, a novel ER stress-inducible gene, is induced via ATF4-CHOP pathway and is involved in cell death. EMBO J 24:1243-55 (2005) doi:10.1038/sj.emboj.7600596
- Yokoyama T and Nakamura T. Tribbles in disease: Signaling pathways important for cellular function and neoplastic transformation. Cancer Sci 102:1115-22 (2011) doi:10.1111/j.1349-7006.2011.01914.x
